Glucotropeolin (cpd01457) in ModelSEED biochemistry

formula C14H18NO9S2, charge -1, mass 408.0; SMILES O=S(=O)([O-])O/N=C(/Cc1ccccc1)S[C@@H]1O[C@H](CO)[C@@H](O)[C@H](O)[C@H]1O; InChIKey QQGLQYQXUKHWPX-RFEZBLSLSA-M

Synonyms: (Z)-glucotropeolin; 1-S-[(1Z)-2-phenyl-N-(sulfonatooxy)ethanimidoyl]-1-thio-beta-D-glucopyranose; Benzyl glucosinolate; Glucotropaeolin; benzylglucosinolate; glucotropaeolin; glucotropeolin anion

KEGG C02153; MetaCyc GLUCOTROPEOLIN; ChEBI 58021

Formed in:
- 3-phosphoadenylylsulfate + Desulfoglucotropeolin <=> Adenosine 3-5-bisphosphate + H+ + Glucotropeolin (rxn02300, EC 2.8.2.24)
Consumed in:
- H2O + Glucotropeolin <=> H+ + beta-D-Glucose + benzylglucosinolate aglycone (rxn22320, EC 3.2.1.147)
- H2O + Glucotropeolin <=> D-Glucose + H+ + benzylglucosinolate aglycone (rxn45239)